hsa-miR-4324
Mus musculus, miRTarBase

Content: experimentally tested microRNA to target interactions; genes are those of the organism named

Weak evidence from HITS-CLIP聽, PMID 24038734 (1):
- Wars1 (tryptophanyl-tRNA synthetase1)
